Organism: Homo sapiens
Source: DIANA-TarBase

Experimentally supported targets (23):
- ASH1L (ASH1 like histone lysine methyltransferase)
- ATF7 (activating transcription factor 7)
- CCND2 (cyclin D2)
- CFAP54 (cilia and flagella associated protein 54)
- CTTNBP2NL (CTTNBP2 N-terminal like)
- HECTD2 (HECT domain E3 ubiquitin protein ligase 2)
- HIC1 (HIC ZBTB transcriptional repressor 1)
- IDH1 (isocitrate dehydrogenase (NADP(+)) 1)
- IGLL5 (immunoglobulin lambda like polypeptide 5)
- MED7 (mediator complex subunit 7)
- NCOA1 (nuclear receptor coactivator 1)
- OXA1L (OXA1L mitochondrial inner membrane insertase)
- PANK4 (pantothenate kinase 4 (inactive))
- PCBP1 (poly(rC) binding protein 1)
- PPP3R1 (protein phosphatase 3 regulatory subunit B, alpha)
- PTPN6 (protein tyrosine phosphatase non-receptor type 6)
- RAB11FIP2 (RAB11 family interacting protein 2)
- RACGAP1 (Rac GTPase activating protein 1)
- RIF1 (replication timing regulatory factor 1)
- SHOC2 (SHOC2 leucine rich repeat scaffold protein)
- TCF7L2 (transcription factor 7 like 2)
- UBE2G1 (ubiquitin conjugating enzyme E2 G1)
- UBE2J1 (ubiquitin conjugating enzyme E2 J1)

microRNA: hsa-miR-4516
